Biosynthesis of lacticin 3147 A1, lacticin 3147 A2 in Lactococcus lactis

Organism: Lactococcus lactis (NCBI taxon 1358)
Biosynthetic class: ribosomal, RiPP (RiPP type Lanthipeptide)
Locus: AE001272.1, positions 27744-37224. Evidence linking the locus to the compound: Knock-out studies; Enzymatic assays; Heterologous expression
Annotation: completeness complete, quality questionable.

Compounds
lacticin 3147 A1: bioactivity: antibacterial
lacticin 3147 A2: bioactivity: antibacterial

Genes, in cluster order
ORF00035 (AAC56053.1; 59 aa, + strand): L. lactis predicted coding region ORF00035. predicted role: biosynthetic, additional; domains leader_eh, mature_ha
ORF00036 (AAC56054.1; 65 aa, + strand): L. lactis predicted coding region ORF00036
ORF00037 (AAC56011.1; 980 aa, + strand): lacticin 481/lactococcin biosynthesis protein LCNDR2. predicted role: biosynthetic; domains DUF4135, LANC_like
ORF00038 (AAC56012.1; 708 aa, + strand): cytolysin B transport protein. predicted role: transport; domains Peptidase_C39
ORF00039 (AAC56013.1; 927 aa, + strand): lacticin 481/lactococcin biosynthesis protein LCNDR2. predicted role: biosynthetic; domains DUF4135, LANC_like
ORF00040 (AAC56039.1; 351 aa, + strand): L. lactis predicted coding region ORF00040. predicted role: biosynthetic, additional; domain order PKS_ER

References: PMID 9464377, PMID 10608807, PMID 10658659, PMID 10974102, PMID 11251818, PMID 16751576, PMID 15023056, PMID 18791001, PMID 23433070, PMID 21827422, PMID 20616009